Regulon: PhnF regulon
Organism: Loktanella vestfoldensis SKA53
Source: RegPrecise 3
Regulator type: Transcription factor
Regulation mode: repressor
Size: 8 genes in 2 operons
Method: comparative genomics reconstruction; positions are relative to the first gene's start codon
Biological process: Phosphonate utilization
Regulator family: GntR/Others
Regulator locus tag: SKA53_06742
Regulog: PhnF - Rhodobacterales

Regulated operons:
Operon phnG-phnH-phnI-phnJ-phnK-phnL-phnN
  Site: TTGTCTAGTTGTATAGTAAA at -37 (score 5.1)
  phnG (SKA53_06737): Methylphosphonate degradation complex, carbon-phosphorus lyase subunit PhnG
  phnH (SKA53_06732): Methylphosphonate degradation complex, carbon-phosphorus lyase subunit PhnH
  phnI (SKA53_06727): Methylphosphonate degradation complex, carbon-phosphorus lyase subunit PhnI
  phnJ (SKA53_06722): Methylphosphonate degradation complex, carbon-phosphorus lyase subunit PhnJ
  phnK (SKA53_06717): Methylphosphonate degradation complex, carbon-phosphorus lyase subunit PhnK
  phnL (SKA53_06712): Methylphosphonate degradation complex, carbon-phosphorus lyase subunit PhnL
  phnN (SKA53_06707): Ribose 1,5-bisphosphokinase activity (phosphoribosyl diphosphate forming)
Operon phnF
  Site: TTTACTATACAACTAGACAA at -71 (score 4.8)
  phnF (SKA53_06742): Transcriptional regulator for phosphonate utilization, GntR family
